MNXR172419: reaction in the MetaNetX namespace

Reaction: mTOR_Raptor (MNXM1099886) + PRAS40p (MNXM1099898) = mTOR_Raptor_PRAS40 (MNXM1099897) + phosphate (MNXM9)
Not balanced or not checked.
Compounds:
- mTOR_Raptor (MNXM1099886; sabiorkM:30425)
- PRAS40p (MNXM1099898; sabiorkM:30440)
- mTOR_Raptor_PRAS40 (MNXM1099897; sabiorkM:30438)
- phosphate (MNXM9; chebi:43474), HO4P, charge -2, SMILES [H]OP(=O)([O-])[O-]

The same reaction in each source database:
- SABIO-RK 14573: Phosphate + mTOR_Raptor_PRAS40 = mTOR_Raptor + PRAS40p
